Lipopolysaccharides
Macaca mulatta, Comparative Toxicogenomics Database, MeSH D008070

Lipopolysaccharides results in decreased expression of protein:
- LHB (PMID 17082255)

Lipopolysaccharides results in increased expression of mRNA:
- MIR146B (PMID 26937033)

Interactions in context:
- astressin B inhibits the reaction [Lipopolysaccharides results in decreased expression of LHB protein] (PMID 17082255)
